Organism: Homo sapiens

Regulation collected from pathway and interaction resources:
Binding partners, no direction known: TRIP6 [HPRD, IntAct, SPIKE; PMID 16189514, 25416956]

Intercellular roles and location: ecm, intracellular, secreted

Target: EXOC3-AS1
Identifier: Q8N2X6
Protein name: Uncharacterized protein EXOC3-AS1